Validation of these key metabolic pathways
Aspartate potentiates tobramycin against multidrug-resistant Edwardsiella tarda through enhancing proton motive force and membrane permeability. Ying-yue Zeng, et al. mSystems. 2025 Sep;10(9). PMC12456000, F7

Validation of these key metabolic pathways. (A) Percent survival of WY28 in the absence or presence of the indicated concentrations of metabolites plus 30 µg/mL tobramycin. (B) Diagram showing the impact of the metabolites on tobramycin killing from data (A). (C) Percent survival of these indicated mutants in the absence or presence of the indicated concentrations of metabolites plus 30 µg/mL tobramycin. (D) Diagram showing the impact of on tobramycin killing from data (C). Data are mean ± SEM from three biological replicates. **P < 0.01
